Pathway: glyoxylate cycle
Organism: Pseudomonas putida (strain ATCC 47054 / DSM 6125 / CFBP 8728 / NCIMB 11950 / KT2440)

Class: Carbohydrate metabolism

Sub-pathway: (S)-malate from isocitrate
Step 2 of 2: Malate synthase G, gene glcB (PP_0356), UniProt Q88QX8, EC 2.3.3.9
  glyoxylate + acetyl-CoA + H2O = (S)-malate + CoA + H(+) [RHEA:18181]
  Cofactors: Mg(2+)
  Location: Cytoplasm
  Function: Involved in the glycolate utilization. Catalyzes the condensation and subsequent hydrolysis of acetyl-coenzyme A (acetyl-CoA) and glyoxylate to form malate and CoA.
  Evidence for the pathway: by sequence model
